EC 5.1.1.3: glutamate racemase (BRENDA) (part 3 of 7)
Reaction: L-glutamate = D-glutamate

Inhibitors (-) (continued):
- 5-[2-[(6-chloroquinolin-4-yl)methyl]-7-(cyclopropylmethyl)-4,6-dioxo-5-(prop-2-en-1-yl)-4,5,6,7-tetrahydro-2H-pyrazolo[3,4-d]pyrimidin-3-yl]-1-methyl-1H-pyrrole-3-carbonitrile; Helicobacter pylori [Basarab 2012]
- 5-[2-[(6-chloroquinolin-4-yl)methyl]-7-(cyclopropylmethyl)-4,6-dioxo-5-(prop-2-yn-1-yl)-4,5,6,7-tetrahydro-2H-pyrazolo[3,4-d]pyrimidin-3-yl]-1-methyl-1H-pyrrole-3-carbonitrile; Helicobacter pylori [Basarab 2012]
- 5-[2-[(6-chloroquinolin-4-yl)methyl]-7-(cyclopropylmethyl)-4,6-dioxo-5-(propan-2-yl)-4,5,6,7-tetrahydro-2H-pyrazolo[3,4-d]pyrimidin-3-yl]-1-methyl-1H-pyrrole-3-carbonitrile; Helicobacter pylori [Basarab 2012]
- 5-[2-[(6-chloroquinolin-4-yl)methyl]-7-(cyclopropylmethyl)-4,6-dioxo-5-[2-(1H-1,2,3-triazol-1-yl)ethyl]-4,5,6,7-tetrahydro-2H-pyrazolo[3,4-d]pyrimidin-3-yl]-1-methyl-1H-pyrrole-3-carbonitrile; Helicobacter pylori [Basarab 2012]
- 5-[2-[(6-chloroquinolin-4-yl)methyl]-7-(cyclopropylmethyl)-4,6-dioxo-5-[2-(1H-pyrazol-1-yl)ethyl]-4,5,6,7-tetrahydro-2H-pyrazolo[3,4-d]pyrimidin-3-yl]-1-methyl-1H-pyrrole-3-carbonitrile; Helicobacter pylori [Basarab 2012]
- 5-[2-[(6-chloroquinolin-4-yl)methyl]-7-(cyclopropylmethyl)-4,6-dioxo-5-[4-(1H-1,2,4-triazol-1-yl)but-2-yn-1-yl]-4,5,6,7-tetrahydro-2H-pyrazolo[3,4-d]pyrimidin-3-yl]-1-methyl-1H-pyrrole-3-carbonitrile; Helicobacter pylori [Basarab 2012]
- 5-[2-[(6-chloroquinolin-4-yl)methyl]-7-(cyclopropylmethyl)-4,6-dioxo-5-[4-(1H-pyrazol-1-yl)but-2-yn-1-yl]-4,5,6,7-tetrahydro-2H-pyrazolo[3,4-d]pyrimidin-3-yl]-1-methyl-1H-pyrrole-3-carbonitrile; Helicobacter pylori [Basarab 2012]
- 5-[2-[(6-chloroquinolin-4-yl)methyl]-7-(cyclopropylmethyl)-5-(2-hydroxyethyl)-4,6-dioxo-4,5,6,7-tetrahydro-2H-pyrazolo[3,4-d]pyrimidin-3-yl]-1-methyl-1H-pyrrole-3-carbonitrile; Helicobacter pylori [Basarab 2012]
- 5-[2-[(6-chloroquinolin-4-yl)methyl]-7-(cyclopropylmethyl)-5-(4-hydroxybut-2-yn-1-yl)-4,6-dioxo-4,5,6,7-tetrahydro-2H-pyrazolo[3,4-d]pyrimidin-3-yl]-1-methyl-1H-pyrrole-3-carbonitrile; Helicobacter pylori [Basarab 2012]
- 5-[2-[(6-chloroquinolin-4-yl)methyl]-7-(cyclopropylmethyl)-5-[4-(1H-imidazol-1-yl)but-2-yn-1-yl]-4,6-dioxo-4,5,6,7-tetrahydro-2H-pyrazolo[3,4-d]pyrimidin-3-yl]-1-methyl-1H-pyrrole-3-carbonitrile; Helicobacter pylori [Basarab 2012]
- 5-[2-[(6-chloroquinolin-4-yl)methyl]-7-(cyclopropylmethyl)-5-[4-(morpholin-4-yl)but-2-yn-1-yl]-4,6-dioxo-4,5,6,7-tetrahydro-2H-pyrazolo[3,4-d]pyrimidin-3-yl]-1-methyl-1H-pyrrole-3-carbonitrile; Helicobacter pylori [Basarab 2012]
- 5-[2-[(6-chloroquinolin-4-yl)methyl]-7-(cyclopropylmethyl)-5-ethyl-4,6-dioxo-4,5,6,7-tetrahydro-2H-pyrazolo[3,4-d]pyrimidin-3-yl]-1-methyl-1H-pyrrole-3-carbonitrile; Helicobacter pylori [Basarab 2012]
- 5-[2-[(6-chloroquinolin-4-yl)methyl]-7-(cyclopropylmethyl)-5-methyl-4,6-dioxo-4,5,6,7-tetrahydro-2H-pyrazolo[3,4-d]pyrimidin-3-yl]-1-methyl-1H-pyrrole-3-carbonitrile; Helicobacter pylori [Basarab 2012]
- 5-[2-[(6-chloroquinolin-4-yl)methyl]-7-(cyclopropylmethyl)-5-methyl-4,6-dioxo-4,5,6,7-tetrahydro-2H-pyrazolo[3,4-d]pyrimidin-3-yl]-4-methylfuran-2-carbonitrile; Helicobacter pylori [Basarab 2012]
- 5-[2-[(6-chloroquinolin-4-yl)methyl]-7-(cyclopropylmethyl)-[5-methyl-4,6-dioxo-4,5,6,7-tetrahydro-2H-pyrazolo[3,4-d]pyrimidin-3-yl]-1-methyl]-1H-pyrrole-3-sulfonamide (analysis of mouse and human internal clearance); Helicobacter pylori [Basarab 2008]
- 5-[5-(but-2-yn-1-yl)-2-[(6-chloroquinolin-4-yl)methyl]-7-(cyclopropylmethyl)-4,6-dioxo-4,5,6,7-tetrahydro-2H-pyrazolo[3,4-d]pyrimidin-3-yl]-1-methyl-1H-pyrrole-3-carbonitrile; Helicobacter pylori [Basarab 2012]
- 5-[5-(but-3-yn-2-yl)-2-[(6-chloroquinolin-4-yl)methyl]-7-(cyclopropylmethyl)-4,6-dioxo-4,5,6,7-tetrahydro-2H-pyrazolo[3,4-d]pyrimidin-3-yl]-1-methyl-1H-pyrrole-3-carbonitrile; Helicobacter pylori [Basarab 2012]
- 5-[7-(cyclopropylmethyl)-5-methyl-2-[(5-methyl-1H-indol-3-yl)methyl]-4,6-dioxo-4,5,6,7-tetrahydro-2H-pyrazolo[3,4-d]pyrimidin-3-yl]-N-methoxy-1-methyl-1H-pyrrole-3-carboxamide (pyrazolopyrimidinedione inhibits growth of Helicobacter pylori specifically, inhibition of enzyme results in inhibition of peptidoglycan biosynthesis, minimum inhibitory concentration in wild-type strains SS1 and ARHp80 is 16 microg/ml); Helicobacter pylori [De Jonge 2009]
- 5-methyl-7-(2-methylpropyl)-2-(naphthalen-1-ylmethyl)-3-(pyridin-4-yl)-2H-pyrazolo[3,4-d]pyrimidine-4,6(5H,7H)-dione; Helicobacter pylori [Basarab 2012]
- 5-methyl-7-(2-methylpropyl)-2-(naphthalen-1-ylmethyl)-3-pyridin-4-yl-2H-pyrazolo[3,4-d]pyrimidine-4,6(5H,7H)-dione (a pyrazolopyrimidinedione analogue identified by a high-throughput screen demonstrates inhibition with excellent selectivity for MurI of Helicobacter pylori, it is time-independent, fully-reversible and insensitive to changes in enzyme or detergent concentration); Helicobacter pylori [Lundqvist 2007]
- 5-methyl-7-(2-methylpropyl)-2-(naphthalen-1-ylmethyl)-3-pyridin-4-yl-2H-pyrazolo[3,4-d]pyrimidine-4,6(5H,7H)-dione (pyrazolopyrimidinedione inhibits growth of Helicobacter pylori specifically, inhibition of enzyme results in inhibition of peptidoglycan biosynthesis, minimum inhibitory concentration in wild-type strains SS1 and ARHp80 is 4 microg/ml); Helicobacter pylori [De Jonge 2009]
- 6-chloro-4-([7-(cyclopropylmethyl)-5-methyl-3-[1-methyl-4-(methylsulfinyl)-1H-pyrrol-2-yl]-4,6-dioxo-4,5,6,7-tetrahydro-2H-pyrazolo[3,4-d]pyrimidin-2-yl]methyl)isoquinoline-3-carbonitrile (pyrazolopyrimidinedione inhibits growth of Helicobacter pylori specifically, inhibition of enzyme results in inhibition of peptidoglycan biosynthesis, minimum inhibitory concentration in wild-type strains SS1 and ARHp80 is 16 and 8 microg/ml); Helicobacter pylori [De Jonge 2009]
- 6-chloro-4-[[3-(4-cyano-1-methyl-1H-pyrrol-2-yl)-7-(cyclopropylmethyl)-4,6-dioxo-5-prop-2-yn-1-yl-4,5,6,7-tetrahydro-2H-pyrazolo[3,4-d]pyrimidin-2-yl]methyl]isoquinoline-3-carbonitrile (pyrazolopyrimidinedione inhibits growth of Helicobacter pylori specifically, inhibition of enzyme results in inhibition of peptidoglycan biosynthesis, minimum inhibitory concentration in wild-type strains SS1 and ARHp80 is 2 and 1 microg/ml); Helicobacter pylori [De Jonge 2009]
- 9-(2,6-difluoro-3-methylbenzyl)-2-[(1,1,1,2,2-pentafluoropentan-3-yl)oxy]-9H-purin-6-amine (comparison with effect on Enterococcus faecalis and Staphylococcus aureus); Enterococcus faecium [Geng 2008]
- 9-(2,6-difluoro-3-methylbenzyl)-2-[(1,1,1,2,2-pentafluoropentan-3-yl)oxy]-9H-purin-6-amine (comparison with effect on Enterococcus faecium and Staphylococcus aureus); Enterococcus faecalis [Geng 2008]
- [2-[(6-chloro-1,2-dihydroquinolin-4-yl)methyl]-7-(cyclopropylmethyl)-3-(1-methyl-1H-imidazol-5-yl)-4,6-dioxo-2,4,6,7-tetrahydro-5H-pyrazolo[3,4-d]pyrimidin-5-yl]acetonitrile (pyrazolopyrimidinedione inhibits growth of Helicobacter pylori specifically, inhibition of enzyme results in inhibition of peptidoglycan biosynthesis, minimum inhibitory concentration in wild-type strains SS1 and ARHp80 is 2 and 1 microg/ml); Helicobacter pylori [De Jonge 2009]
- benzene-1,3-disulfonate; Bacillus subtilis [Whalen 2010]
- beta-Chloro-D-alanine (BCDA, its primary target is glutamate racemase, poor activity oagainst alanine racemase activity, potent antituberculosis activity. BCDA does not inhibit the D-alanine pathway in intact cells, consistent with its poor in vitro activity, it is instead an irreversible mechanism-based inactivator of glutamate racemase (MurI), an upstream enzyme in the same early stage of peptidoglycan biosynthesis. Inhibition kinetics, overview. BCDA modifies MtMurI in vitro and in vivo); Mycobacterium tuberculosis [Prosser 2016]
- beta-Chloro-D-alanine (BCDA, its primary target is glutamate racemase, poor activity oagainst alanine racemase activity, potent antituberculosis activity. BCDA does not inhibit the D-alanine pathway in intact cells, consistent with its poor in vitro activity, it is instead an irreversible mechanism-based inactivator of glutamate racemase (MurI), an upstream enzyme in the same early stage of peptidoglycan biosynthesis. Inhibition kinetics, overview. BCDA-treated BsMurI has a single cysteine residue, C185, that is the sole site of modification in over 95% of the inactivated protein. BCDA inhibition of MurI is mechanism-based as opposed to arising from nonspecific interaction with suitably configured cysteine thiols); Bacillus subtilis [Prosser 2016]
- beta-chloro-L-alanine (BCLA, modifies BsMurI predominantly at C74, the cysteine residue responsible for deprotonation of an incoming D-Glu substrate); Bacillus subtilis [Prosser 2016]
- bis(2,4-bis (trichloromethyl)-1,3,5-triazapentadienato)-Zn(II) complex (binding structure, overview); Burkholderia cenocepacia [Israyilova 2016]
- bis(2-carboxyethyl)-phosphinic acid; Enterococcus faecalis [Pal 2014]
- Cu2+ (inhibition is completely reversed by EDTA); Burkholderia cenocepacia [Israyilova 2016]
- D-Gln (competitive); Aquifex pyrophilus [Hwang 1999]
- D-glutamate (MurI of Helicobacter pylori is strongly inhibited by D-glutamate); Helicobacter pylori [Lundqvist 2007]
- D-N-Hydroxyglutamate (the compound acts as alternate substrate and is converted into 2-oxoglutarate and NH4+. Km: 0.057 mM, turnover number: 1080 min-1. An imine intermediate is likely the species causing the inhibition); Limosilactobacillus fermentum [Glavas 1997]
- dipicolinate dianion (DPA); Bacillus subtilis [Spies 2009]
- dipicolinic acid; Burkholderia cenocepacia [Israyilova 2016]
- dipicolinic acid (allosteric inhibitor of both Bacillus anthracis glutamate racemase isozymes which exhibits low micromolar inhibition with clear noncompetitive behavior); Bacillus anthracis [Whalen 2011]
- exiguaquinol (pentacyclic hydroquinone from Neopetrosia exigua, protein-ligand modeling); Helicobacter pylori [de Almeida Leone 2008]
- FAD; Limosilactobacillus fermentum [Diven 1969]
- FAD (and analogs); Limosilactobacillus fermentum [Adams 1972]
- FMN; Limosilactobacillus fermentum [Adams 1972, Diven 1969]
- gamma-2-naphthylmethyl-D-glutamate (potent competitive inhibitor that induces a disorder in one of the loops near the active site); Streptococcus pyogenes [Kim 2007]
- hemin; Pediococcus pentosaceus [Choi 1994]
- hydroxylamine; Lactiplantibacillus plantarum, Limosilactobacillus fermentum [Adams 1972, Glaser 1960, Diven 1969, Glaser 1970]
- hydroxylamine (different experimentators found inhibition or no inhibition); Limosilactobacillus fermentum [Adams 1972]
- hydroxylamine (no inactivation); Pediococcus pentosaceus [Nakajima 1986]
- iodoacetamide; Pediococcus pentosaceus [Nakajima 1988]
- L-alpha-aminohexanedioate; Pediococcus pentosaceus [Nakajima 1988]
- L-N-Hydroxyglutamate (weak); Limosilactobacillus fermentum [Glavas 1997]
- L-serine-O-sulfate (suicide substrate. The glutamate racemase catalyzes alpha,beta-elimination of L-serine O-sulfate to produce a pyruvate concomitantly with an irreversible inactivation of the enzyme); Pediococcus pentosaceus [Ashiuchi 1993]
- Mn2+ (inhibition is completely reversed by EDTA); Burkholderia cenocepacia [Israyilova 2016]
- N,8-dimethyl-5-phenyl-3-(thiophen-2-yl)-3H-pyrido[2,3-e][1,4]diazepin-2-amine (uncompetitive, inhibitor with improved solubility and reduced plasma protein binding, binds at the enzyme dimer interface); Helicobacter pylori [Geng 2009]
- N-benzyl-N'-[3-(5-methyl-1,3-benzoxazol-2-yl)phenyl]urea; Mycobacterium tuberculosis [Malapati 2018]
- N-methyl-3,5-di(thiophen-2-yl)-3H-pyrido[2,3-e][1,4]diazepin-2-amine (uncompetitive, inhibitor with improved solubility and reduced plasma protein binding, binds at the enzyme dimer interface); Helicobacter pylori [Geng 2009]
- N-methyl-5-(1H-pyrrol-3-yl)-3-(thiophen-2-yl)-3H-pyrido[2,3-e][1,4]diazepin-2-amine (uncompetitive, inhibitor with improved solubility and reduced plasma protein binding, binds at the enzyme dimer interface); Helicobacter pylori [Geng 2009]
- N-methyl-5-phenyl-3-(thiophen-2-yl)-3H-pyrido[2,3-e][1,4]diazepin-2-amine (uncompetitive, inhibitor with improved solubility and reduced plasma protein binding, binds at the enzyme dimer interface); Helicobacter pylori [Geng 2009]
- p-chloromercuribenzoate; Pediococcus pentosaceus [Nakajima 1986]
- riboflavin (slight inhibition, restoration by FAD); Limosilactobacillus fermentum [Adams 1972]
- tetracycline (inhibition of enzyme results in inhibition of peptidoglycan biosynthesis, minimum inhibitory concentration in wild-type strains SS1 and ARHp80 is 0.25 and 0.13 microg/ml); Helicobacter pylori [De Jonge 2009]
- Thiol-blocking reagents; Pediococcus pentosaceus [Nakajima 1988]
- Thiol-blocking reagents (DL-Glu protects from inactivation); Pediococcus pentosaceus [Choi 1992]
- tris(2,4-bis(trichloromethyl)-1,3,5-triazapentadienate)-Mn(III) complex (binding structure, overview); Burkholderia cenocepacia [Israyilova 2016]
- Zn2+ (inhibition is completely reversed by EDTA); Burkholderia cenocepacia [Israyilova 2016]

Ki:
- 0.0002 mM for (2R,4S,E)-2-amino-4-(3-phenylprop-2-enyl)pentanedioic acid (potent competitive inhibitor for RacE2 mutant V149A); Bacillus anthracis [May 2007]
- 0.0002 mM for (4R,2S)-2-cinnamyl-4-amino-5-hydroxypentanoic acid (potent competitive inhibitor for RacE2 mutant V149A); Bacillus anthracis [May 2007]
- 0.0003 mM for (2R,4S)-2-amino-4-(2-naphthyl)methyl pentanedioic acid (potent competitive inhibitor for RacE2 mutant V149A); Bacillus anthracis [May 2007]
- 0.0015 mM for (4R,2S)-2-cinnamyl-4-amino-5-hydroxypentanoic acid (D-glutamate analog, good competitive inhibitor for RacE1); Bacillus anthracis [May 2007]
- 0.0035 mM for (2R,4S,E)-2-amino-4-(3-phenylprop-2-enyl)pentanedioic acid (D-glutamate analog, good competitive inhibitor for RacE1); Bacillus anthracis [May 2007]
- 0.0046 mM for (2R,4S)-2-amino-4-(2-naphthyl)methyl pentanedioic acid (D-glutamate analog, good competitive inhibitor for RacE1); Bacillus anthracis [May 2007]
- 0.0058 mM for D-glutamate; Helicobacter pylori [Lundqvist 2007]
- 0.042 mM for 2-hydroxy-3,4,5-trioxocyclopent-1-en-1-olate (pH and temperature not specified in the publication); Bacillus subtilis [Whalen 2010]
- 0.059 mM for benzene-1,3-disulfonate (pH and temperature not specified in the publication); Bacillus subtilis [Whalen 2010]
- 0.064 mM for (2R,4S,E)-2-amino-4-(3-phenylprop-2-enyl)pentanedioic acid (D-glutamate analog, only weak inhibitor of RacE2); Bacillus anthracis [May 2007]
- 0.073 mM for (4R,2S)-2-cinnamyl-4-amino-5-hydroxypentanoic acid (D-glutamate analog, only weak inhibitor of RacE2); Bacillus anthracis [May 2007]
- 0.075 mM for dipicolinic acid (isozyme RacE1, pH and temperature not specified in the publication); Bacillus anthracis [Whalen 2011]
- 0.092 mM for dipicolinic acid (isozyme RacE2, pH and temperature not specified in the publication); Bacillus anthracis [Whalen 2011]
- 0.13 mM for beta-Chloro-D-alanine (pH 7.6, 37°C); Mycobacterium tuberculosis [Prosser 2016]
- 0.23 mM for beta-Chloro-D-alanine (pH 7.6, 37°C); Bacillus subtilis [Prosser 2016]
- 0.289 mM for (2R,4S)-2-amino-4-(2-naphthyl)methyl pentanedioic acid (D-glutamate analog, only weak inhibitor of RacE2); Bacillus anthracis [May 2007]
- 0.661 mM for D-glutamate (deletion mutant A75T); Helicobacter pylori [Lundqvist 2007]
- 1.236 mM for dipicolinic acid (RacE2 mutant enzyme S207A, pH and temperature not specified in the publication); Bacillus anthracis [Whalen 2011]
- 1.97 mM for dipicolinate dianion (competitive inhibition); Bacillus subtilis [Spies 2009]
- 100 mM for D-glutamate (value above 100 for deletion mutant E151K); Helicobacter pylori [Lundqvist 2007]
- 18.4 mM for 1,1-dioxo-tetrahydrothiopyran-4-one (pH and temperature not specified in the publication); Enterococcus faecalis [Pal 2014]
- 2.342 mM for dipicolinic acid (RacE2 mutant enzyme K106A, pH and temperature not specified in the publication); Bacillus anthracis [Whalen 2011]
- 3.1 mM for (R,S)-1-hydroxy-1-oxo-4-amino-4-carboxyphosphorinane (pH and temperature not specified in the publication); Enterococcus faecalis [Pal 2014]
- 50 mM for D-Gln; Aquifex pyrophilus [Hwang 1999]

IC50:
- 0.000013 mM for 5-[2-[(6-chloroquinolin-4-yl)methyl]-7-(cyclopropylmethyl)-4,6-dioxo-5-[4-(1H-1,2,4-triazol-1-yl)but-2-yn-1-yl]-4,5,6,7-tetrahydro-2H-pyrazolo[3,4-d]pyrimidin-3-yl]-1-methyl-1H-pyrrole-3-carbonitrile (pH and temperature not specified in the publication); Helicobacter pylori [Basarab 2012]
- 0.000016 mM for 5-[2-[(6-chloroquinolin-4-yl)methyl]-7-(cyclopropylmethyl)-[5-methyl-4,6-dioxo-4,5,6,7-tetrahydro-2H-pyrazolo[3,4-d]pyrimidin-3-yl]-1-methyl]-1H-pyrrole-3-sulfonamide; Helicobacter pylori [Basarab 2008]
- 0.000024 mM for 2-[(6-chloroquinolin-4-yl)methyl]-7-(cyclopropylmethyl)-3-(1-methyl-1H-imidazol-5-yl)-5-(prop-2-yn-1-yl)-2H-pyrazolo[3,4-d]pyrimidine-4,6(5H,7H)-dione (pH and temperature not specified in the publication); Helicobacter pylori [Basarab 2012]
- 0.000026 mM for 2-butoxy-9-(3-chloro-2,6-difluorobenzyl)-N-(pyridin-3-ylmethyl)-9H-purin-6-amine; Helicobacter pylori [Basarab 2008]
- 0.000026 mM for 5-[2-[(6-chloroquinolin-4-yl)methyl]-7-(cyclopropylmethyl)-5-methyl-4,6-dioxo-4,5,6,7-tetrahydro-2H-pyrazolo[3,4-d]pyrimidin-3-yl]-1-methyl-1H-pyrrole-3-carbonitrile (pH and temperature not specified in the publication); Helicobacter pylori [Basarab 2012]
- 0.000028 mM for 5-[2-[(6-chloroquinolin-4-yl)methyl]-7-(cyclopropylmethyl)-4,6-dioxo-5-(prop-2-yn-1-yl)-4,5,6,7-tetrahydro-2H-pyrazolo[3,4-d]pyrimidin-3-yl]-1-methyl-1H-pyrrole-3-carbonitrile (pH and temperature not specified in the publication); Helicobacter pylori [Basarab 2012]
- 0.000033 mM for 2-[(5-chloro-1-methyl-1H-indol-3-yl)methyl]-7-(cyclopropylmethyl)-5-methyl-3-[1-methyl-4-(methylsulfonyl)-1H-pyrrol-2-yl]-2H-pyrazolo[3,4-d]pyrimidine-4,6(5H,7H)-dione; Helicobacter pylori [Basarab 2008]
- 0.000034 mM for 2-[(6-chloroquinolin-4-yl)methyl]-7-(cyclopropylmethyl)-5-methyl-3-[1-methyl-4-(methylsulfonyl)-1H-pyrrol-2-yl]-2H-pyrazolo[3,4-d]pyrimidine-4,6(5H,7H)-dione; Helicobacter pylori [Basarab 2008]
- 0.000034 mM for 2-[(6-chloroquinolin-4-yl)methyl]-7-(cyclopropylmethyl)-5-methyl-3-[1-methyl-4-(methylsulfonyl)-1H-pyrrol-2-yl]-2H-pyrazolo[3,4-d]pyrimidine-4,6(5H,7H)-dione (pH and temperature not specified in the publication); Helicobacter pylori [Basarab 2012]
- 0.000039 mM for 3-(4-acetyl-1-methyl-1H-pyrrol-2-yl)-2-[(6-chloroquinolin-4-yl)methyl]-7-(cyclopropylmethyl)-5-methyl-2H-pyrazolo[3,4-d]pyrimidine-4,6(5H,7H)-dione (pH and temperature not specified in the publication); Helicobacter pylori [Basarab 2012]
- 0.000041 mM for 2-[(6-chloroquinolin-4-yl)methyl]-7-(cyclopropylmethyl)-5-methyl-3-(1-methyl-1H-imidazol-5-yl)-2H-pyrazolo[3,4-d]pyrimidine-4,6(5H,7H)-dione (pH and temperature not specified in the publication); Helicobacter pylori [Basarab 2012]
- 0.000051 mM for 5-[2-[(6-chloroquinolin-4-yl)methyl]-7-(cyclopropylmethyl)-5-[4-(morpholin-4-yl)but-2-yn-1-yl]-4,6-dioxo-4,5,6,7-tetrahydro-2H-pyrazolo[3,4-d]pyrimidin-3-yl]-1-methyl-1H-pyrrole-3-carbonitrile (pH and temperature not specified in the publication); Helicobacter pylori [Basarab 2012]
- 0.000054 mM for 2-[(6-chloroquinolin-4-yl)methyl]-7-(cyclopropylmethyl)-5-(3-hydroxyprop-2-yn-1-yl)-3-(1-methyl-1H-imidazol-5-yl)-2H-pyrazolo[3,4-d]pyrimidine-4,6(5H,7H)-dione (pH and temperature not specified in the publication); Helicobacter pylori [Basarab 2012]
- 0.000055 mM for 5-[2-[(6-chloroquinolin-4-yl)methyl]-5-(cyanomethyl)-7-(cyclopropylmethyl)-4,6-dioxo-4,5,6,7-tetrahydro-2H-pyrazolo[3,4-d]pyrimidin-3-yl]-1-methyl-1H-pyrrole-3-carbonitrile (pH and temperature not specified in the publication); Helicobacter pylori [Basarab 2012]
- 0.000056 mM for 2-[(6-chloroquinolin-4-yl)methyl]-7-(cyclopropylmethyl)-3-(1-methyl-1H-imidazol-5-yl)-5-(prop-2-en-1-yl)-2H-pyrazolo[3,4-d]pyrimidine-4,6(5H,7H)-dione (pH and temperature not specified in the publication); Helicobacter pylori [Basarab 2012]
- 0.000057 mM for 5-[2-[(6-chloroquinolin-4-yl)methyl]-7-(cyclopropylmethyl)-5-(4-hydroxybut-2-yn-1-yl)-4,6-dioxo-4,5,6,7-tetrahydro-2H-pyrazolo[3,4-d]pyrimidin-3-yl]-1-methyl-1H-pyrrole-3-carbonitrile (pH and temperature not specified in the publication); Helicobacter pylori [Basarab 2012]
- 0.00006 mM for 5-[2-[(6-chloroquinolin-4-yl)methyl]-7-(cyclopropylmethyl)-5-methyl-4,6-dioxo-4,5,6,7-tetrahydro-2H-pyrazolo[3,4-d]pyrimidin-3-yl]-4-methylfuran-2-carbonitrile (pH and temperature not specified in the publication); Helicobacter pylori [Basarab 2012]
- 0.000062 mM for 5-[2-[(6-chloroquinolin-4-yl)methyl]-5,7-bis(cyclopropylmethyl)-4,6-dioxo-4,5,6,7-tetrahydro-2H-pyrazolo[3,4-d]pyrimidin-3-yl]-1-methyl-1H-pyrrole-3-carbonitrile (pH and temperature not specified in the publication); Helicobacter pylori [Basarab 2012]
- 0.000063 mM for 5-(but-2-yn-1-yl)-2-[(6-chloroquinolin-4-yl)methyl]-7-(cyclopropylmethyl)-3-(1-methyl-1H-imidazol-5-yl)-2H-pyrazolo[3,4-d]pyrimidine-4,6(5H,7H)-dione (pH and temperature not specified in the publication); Helicobacter pylori [Basarab 2012]
- 0.000069 mM for 2-[(6-chloroquinolin-4-yl)methyl]-5,7-bis(cyclopropylmethyl)-3-(1-methyl-1H-imidazol-5-yl)-2H-pyrazolo[3,4-d]pyrimidine-4,6(5H,7H)-dione (pH and temperature not specified in the publication); Helicobacter pylori [Basarab 2012]
- 0.00007 mM for 5-[2-[(6-chloroquinolin-4-yl)methyl]-7-(cyclopropylmethyl)-4,6-dioxo-5-(prop-2-en-1-yl)-4,5,6,7-tetrahydro-2H-pyrazolo[3,4-d]pyrimidin-3-yl]-1-methyl-1H-pyrrole-3-carbonitrile (pH and temperature not specified in the publication); Helicobacter pylori [Basarab 2012]
- 0.00007 mM for 5-[2-[(6-chloroquinolin-4-yl)methyl]-7-(cyclopropylmethyl)-5-ethyl-4,6-dioxo-4,5,6,7-tetrahydro-2H-pyrazolo[3,4-d]pyrimidin-3-yl]-1-methyl-1H-pyrrole-3-carbonitrile (pH and temperature not specified in the publication); Helicobacter pylori [Basarab 2012]
- 0.000072 mM for 2-[(6-chloroquinolin-4-yl)methyl]-7-(cyclopropylmethyl)-5-ethyl-3-(1-methyl-1H-imidazol-5-yl)-2H-pyrazolo[3,4-d]pyrimidine-4,6(5H,7H)-dione (pH and temperature not specified in the publication); Helicobacter pylori [Basarab 2012]
- 0.000074 mM for 5-[5-(but-2-yn-1-yl)-2-[(6-chloroquinolin-4-yl)methyl]-7-(cyclopropylmethyl)-4,6-dioxo-4,5,6,7-tetrahydro-2H-pyrazolo[3,4-d]pyrimidin-3-yl]-1-methyl-1H-pyrrole-3-carbonitrile (pH and temperature not specified in the publication); Helicobacter pylori [Basarab 2012]
- 0.000079 mM for 2-[(6-chloroquinolin-4-yl)methyl]-5-cyclopropyl-7-(cyclopropylmethyl)-3-(1-methyl-1H-imidazol-5-yl)-2H-pyrazolo[3,4-d]pyrimidine-4,6(5H,7H)-dione (pH and temperature not specified in the publication); Helicobacter pylori [Basarab 2012]
- 0.00008 mM for 5-[2-[(6-chloroquinolin-4-yl)methyl]-5-cyclopropyl-7-(cyclopropylmethyl)-4,6-dioxo-4,5,6,7-tetrahydro-2H-pyrazolo[3,4-d]pyrimidin-3-yl]-1-methyl-1H-pyrrole-3-carbonitrile (pH and temperature not specified in the publication); Helicobacter pylori [Basarab 2012]
- 0.000086 mM for 5-[2-[(6-chloroquinolin-4-yl)methyl]-5-methyl-7-(2-methylpropyl)-4,6-dioxo-4,5,6,7-tetrahydro-2H-pyrazolo[3,4-d]pyrimidin-3-yl]-1-methyl-1H-pyrrole-3-carbonitrile (pH and temperature not specified in the publication); Helicobacter pylori [Basarab 2012]
- 0.000087 mM for 2-[2-[(6-chloroquinolin-4-yl)methyl]-7-(cyclopropylmethyl)-5-methyl-4,6-dioxo-4,5,6,7-tetrahydro-2H-pyrazolo[3,4-d]pyrimidin-3-yl]-1-methyl-1H-imidazole-4-carbonitrile (pH and temperature not specified in the publication); Helicobacter pylori [Basarab 2012]
- 0.000088 mM for 5-[2-[(6-chloroquinolin-4-yl)methyl]-7-(cyclopropylmethyl)-5-(2-hydroxyethyl)-4,6-dioxo-4,5,6,7-tetrahydro-2H-pyrazolo[3,4-d]pyrimidin-3-yl]-1-methyl-1H-pyrrole-3-carbonitrile (pH and temperature not specified in the publication); Helicobacter pylori [Basarab 2012]
- 0.000089 mM for 2-[2-[(6-chloroquinolin-4-yl)methyl]-7-(cyclopropylmethyl)-4,6-dioxo-5-(prop-2-yn-1-yl)-4,5,6,7-tetrahydro-2H-pyrazolo[3,4-d]pyrimidin-3-yl]-1-methyl-1H-imidazole-4-carbonitrile (pH and temperature not specified in the publication); Helicobacter pylori [Basarab 2012]
- 0.00012 mM for 5-[2-[(6-chloroquinolin-4-yl)methyl]-7-(cyclopropylmethyl)-4,6-dioxo-5-[4-(1H-pyrazol-1-yl)but-2-yn-1-yl]-4,5,6,7-tetrahydro-2H-pyrazolo[3,4-d]pyrimidin-3-yl]-1-methyl-1H-pyrrole-3-carbonitrile (pH and temperature not specified in the publication); Helicobacter pylori [Basarab 2012]
- 0.00015 mM for 2-[2-[(6-chloroquinolin-4-yl)methyl]-5,7-bis(cyclopropylmethyl)-4,6-dioxo-4,5,6,7-tetrahydro-2H-pyrazolo[3,4-d]pyrimidin-3-yl]-1-methyl-1H-imidazole-4-carbonitrile (pH and temperature not specified in the publication); Helicobacter pylori [Basarab 2012]
- 0.00016 mM for 5-[5-(but-3-yn-2-yl)-2-[(6-chloroquinolin-4-yl)methyl]-7-(cyclopropylmethyl)-4,6-dioxo-4,5,6,7-tetrahydro-2H-pyrazolo[3,4-d]pyrimidin-3-yl]-1-methyl-1H-pyrrole-3-carbonitrile (pH and temperature not specified in the publication); Helicobacter pylori [Basarab 2012]
- 0.00017 mM for 2-[(6-chloroquinolin-4-yl)methyl]-5-methyl-3-(1-methyl-1H-imidazol-5-yl)-7-(2-methylpropyl)-2H-pyrazolo[3,4-d]pyrimidine-4,6(5H,7H)-dione (pH and temperature not specified in the publication); Helicobacter pylori [Basarab 2012]
- 0.00017 mM for 2-[(6-chloroquinolin-4-yl)methyl]-7-(cyclopropylmethyl)-3-(1-methyl-1H-imidazol-5-yl)-5-[4-(morpholin-4-yl)but-2-yn-1-yl]-2H-pyrazolo[3,4-d]pyrimidine-4,6(5H,7H)-dione (pH and temperature not specified in the publication); Helicobacter pylori [Basarab 2012]
- 0.00018 mM for 2-[2-[(6-chloroquinolin-4-yl)methyl]-7-(cyclopropylmethyl)-5-ethyl-4,6-dioxo-4,5,6,7-tetrahydro-2H-pyrazolo[3,4-d]pyrimidin-3-yl]-1-methyl-1H-imidazole-4-carbonitrile (pH and temperature not specified in the publication); Helicobacter pylori [Basarab 2012]
- 0.00022 mM for 2-[(6-chloroquinolin-4-yl)methyl]-7-(cyclopropylmethyl)-3-(1-methyl-1H-imidazol-5-yl)-5-(propan-2-yl)-2H-pyrazolo[3,4-d]pyrimidine-4,6(5H,7H)-dione (pH and temperature not specified in the publication); Helicobacter pylori [Basarab 2012]
- 0.00022 mM for 2-[(6-chloroquinolin-4-yl)methyl]-7-(cyclopropylmethyl)-5-methyl-3-(4-methyl-1H-pyrazol-3-yl)-2H-pyrazolo[3,4-d]pyrimidine-4,6(5H,7H)-dione (pH and temperature not specified in the publication); Helicobacter pylori [Basarab 2012]
- 0.00022 mM for 4-[2-[(6-chloroquinolin-4-yl)methyl]-7-(cyclopropylmethyl)-5-methyl-4,6-dioxo-4,5,6,7-tetrahydro-2H-pyrazolo[3,4-d]pyrimidin-3-yl]-5-methylfuran-2-carbonitrile (pH and temperature not specified in the publication); Helicobacter pylori [Basarab 2012]
- 0.00023 mM for 2-[(6-chloroquinolin-4-yl)methyl]-7-(cyclopropylmethyl)-5-methyl-3-(4-methyl-4H-1,2,4-triazol-3-yl)-2H-pyrazolo[3,4-d]pyrimidine-4,6(5H,7H)-dione (pH and temperature not specified in the publication); Helicobacter pylori [Basarab 2012]
- 0.00024 mM for 5-[2-[(6-chloroquinolin-4-yl)methyl]-7-(cyclopropylmethyl)-4,6-dioxo-5-(propan-2-yl)-4,5,6,7-tetrahydro-2H-pyrazolo[3,4-d]pyrimidin-3-yl]-1-methyl-1H-pyrrole-3-carbonitrile (pH and temperature not specified in the publication); Helicobacter pylori [Basarab 2012]
- 0.00025 mM for 2-[2-[(6-chloroquinolin-4-yl)methyl]-5-cyclopropyl-7-(cyclopropylmethyl)-4,6-dioxo-4,5,6,7-tetrahydro-2H-pyrazolo[3,4-d]pyrimidin-3-yl]-1-methyl-1H-imidazole-4-carbonitrile (pH and temperature not specified in the publication); Helicobacter pylori [Basarab 2012]
- 0.00025 mM for 2-[2-[(6-chloroquinolin-4-yl)methyl]-7-(cyclopropylmethyl)-4,6-dioxo-5-(prop-2-en-1-yl)-4,5,6,7-tetrahydro-2H-pyrazolo[3,4-d]pyrimidin-3-yl]-1-methyl-1H-imidazole-4-carbonitrile (pH and temperature not specified in the publication); Helicobacter pylori [Basarab 2012]
- 0.00026 mM for 2-[(6-chloroquinolin-4-yl)methyl]-5-methyl-7-(2-methylpropyl)-3-(1-methyl-1H-pyrrol-2-yl)-2H-pyrazolo[3,4-d]pyrimidine-4,6(5H,7H)-dione (pH and temperature not specified in the publication); Helicobacter pylori [Basarab 2012]
- 0.00026 mM for 5-[2-[(6-chloroquinolin-4-yl)methyl]-7-(cyclopropylmethyl)-5-[4-(1H-imidazol-1-yl)but-2-yn-1-yl]-4,6-dioxo-4,5,6,7-tetrahydro-2H-pyrazolo[3,4-d]pyrimidin-3-yl]-1-methyl-1H-pyrrole-3-carbonitrile (pH and temperature not specified in the publication); Helicobacter pylori [Basarab 2012]
- 0.00028 mM for 3-(2-amino-5-methyl-1,3-thiazol-4-yl)-2-[(6-chloroquinolin-4-yl)methyl]-7-(cyclopropylmethyl)-5-methyl-2H-pyrazolo[3,4-d]pyrimidine-4,6(5H,7H)-dione (pH and temperature not specified in the publication); Helicobacter pylori [Basarab 2012]
- 0.00046 mM for 2-[(6-chloroquinolin-4-yl)methyl]-7-(cyclopropylmethyl)-3-(1-methyl-1H-imidazol-5-yl)-5-(pent-4-yn-2-yl)-2H-pyrazolo[3,4-d]pyrimidine-4,6(5H,7H)-dione (pH and temperature not specified in the publication); Helicobacter pylori [Basarab 2012]
- 0.00047 mM for 5-[2-[(6-chloroquinolin-4-yl)methyl]-7-(cyclopropylmethyl)-4,6-dioxo-5-[2-(1H-pyrazol-1-yl)ethyl]-4,5,6,7-tetrahydro-2H-pyrazolo[3,4-d]pyrimidin-3-yl]-1-methyl-1H-pyrrole-3-carbonitrile (pH and temperature not specified in the publication); Helicobacter pylori [Basarab 2012]
- 0.0006 mM for N-methyl-5-(1H-pyrrol-3-yl)-3-(thiophen-2-yl)-3H-pyrido[2,3-e][1,4]diazepin-2-amine; Helicobacter pylori [Geng 2009]
- 0.00065 mM for 4-amino-2-(butylsulfanyl)-8-(3,4-dichlorobenzyl)-5,8-dihydropteridine-6,7-dione; Enterococcus faecalis [Breault 2008]
- 0.00067 mM for 5-[2-[(6-chloroquinolin-4-yl)methyl]-7-(cyclopropylmethyl)-4,6-dioxo-5-[2-(1H-1,2,3-triazol-1-yl)ethyl]-4,5,6,7-tetrahydro-2H-pyrazolo[3,4-d]pyrimidin-3-yl]-1-methyl-1H-pyrrole-3-carbonitrile (pH and temperature not specified in the publication); Helicobacter pylori [Basarab 2012]
- 0.0007 mM for N-methyl-3,5-di(thiophen-2-yl)-3H-pyrido[2,3-e][1,4]diazepin-2-amine; Helicobacter pylori [Geng 2009]
- 0.00074 mM for 3-(2-amino-4-methyl-1,3-thiazol-5-yl)-2-[(6-chloroquinolin-4-yl)methyl]-7-(cyclopropylmethyl)-5-methyl-2H-pyrazolo[3,4-d]pyrimidine-4,6(5H,7H)-dione (pH and temperature not specified in the publication); Helicobacter pylori [Basarab 2012]
- 0.00081 mM for 2-[(6-chloroquinolin-4-yl)methyl]-7-(cyclopropylmethyl)-5-methyl-3-(1-methyl-1H-1,2,4-triazol-5-yl)-2H-pyrazolo[3,4-d]pyrimidine-4,6(5H,7H)-dione (pH and temperature not specified in the publication); Helicobacter pylori [Basarab 2012]
- 0.0009 mM for 2-(butylsulfanyl)-8-(4-fluorobenzyl)-4-(methylamino)-5,8-dihydropteridine-6,7-dione; Enterococcus faecalis [Breault 2008]
- 0.0009 mM for 2-[(6-chloroquinolin-4-yl)methyl]-7-(cyclopropylmethyl)-5-methyl-3-(4-methyl-1H-imidazol-5-yl)-2H-pyrazolo[3,4-d]pyrimidine-4,6(5H,7H)-dione (pH and temperature not specified in the publication); Helicobacter pylori [Basarab 2012]
- 0.0011 mM for 1-(3-(benzo[d]oxazol-2-yl)phenyl)-3-(4-fluorophenyl)thiourea (pH 8.0, 37°C, recombinant enzyme); Mycobacterium tuberculosis [Malapati 2018]
- 0.0011 mM for 4-amino-2-(butylsulfanyl)-8-(4-fluorobenzyl)-5,8-dihydropteridine-6,7-dione; Staphylococcus aureus [Breault 2008]
- 0.0013 mM for 1-(3-(benzo[d]oxazol-2-yl)phenyl)-3-benzylthiourea (pH 8.0, 37°C, recombinant enzyme); Mycobacterium tuberculosis [Malapati 2018]
- 0.0014 mM for 2-(butylsulfanyl)-9-(2-methoxy-5-nitrobenzyl)-9H-purin-6-amine; Enterococcus faecalis [Geng 2008]
- 0.0014 mM for 5-methyl-7-(2-methylpropyl)-2-(naphthalen-1-ylmethyl)-3-(pyridin-4-yl)-2H-pyrazolo[3,4-d]pyrimidine-4,6(5H,7H)-dione (pH and temperature not specified in the publication); Helicobacter pylori [Basarab 2012]
- 0.0014 mM for pyrazolopyrimidinedione analogue (a pyrazolopyrimidinedione analogue (compound A) identified by a high-throughput screen demonstrates inhibition with excellent selectivity for MurI of Helicobacter pylori, it is time-independent, fully-reversible and insensitive to changes in enzyme or detergent concentration); Helicobacter pylori [Lundqvist 2007]
- 0.0015 mM for 4-amino-2-(butylsulfanyl)-8-(2,6-difluorobenzyl)-5,8-dihydropteridine-6,7-dione; Enterococcus faecalis [Breault 2008]

References:
[Adams 1972] Adams, E. Amino acid racemases and epimerases (1972), The Enzymes, 3rd Ed. (Boyer, P. D. , ed. ), 6, 479-507.
[Glaser 1960] Glaser, L. Glutamic acid racemase from Lactobacillus arabinosus (1960), J. Biol. Chem., 235, 2095-2098.
[Diven 1969] Diven, W.F. Studies on amino acid racemase. II. Purification and properties of the glutamate racemase from Lactobacillus fermenti (1969), Biochim. Biophys. Acta, 191, 702-706.
[Glaser 1970] Glaser, L. Glutamic acid racemase (Lactobacillus plantarum) (1970), Methods Enzymol., 17A, 873-877.
[Nakajima 1986] Nakajima, N.; Tanizawa, K.; Tanaka, H.; Soda, K. Cloning and expression in Escherichia coli of the glutamate racemase gene from Pediococcus pentosaceus (1986), Agric. Biol. Chem., 50, 2823-2830.
[Glavas 1997] Glavas, S.; Tanner, M.E. The inhibition of glutamate racemase by D-N-hydroxyglutamate (1997), Bioorg. Med. Chem. Lett., 7, 2265-2270.
[Ashiuchi 1993] Ashiuchi, M.; Yoshimura, T.; Esaki, N.; Ueno, H.; Soda, K. Inactivation of glutamate racemase of Pediococcus pentosaceus with L-serine O-sulfate (1993), Biotechnol. Biochem., 57, 1978-1979.
[Choi 1994] Choi, S.Y.; Esaki, N.; Ashiuchi, M.; Yoshimura, T.; Soda, K. Bacterial glutamate racemase has high sequence similarity with myoglobins and forms an equimolar inactive complex with hemin (1994), Proc. Natl. Acad. Sci. USA, 91, 10144-10147.
[Choi 1992] Choi, S.Y.; Esaki, N.; Yoshimura, T.; Soda, K. Reaction mechanism of glutamate racemase, a pyridoxal phosphate-independent amino acid racemase (1992), J. Biochem., 112, 139-142.
[Nakajima 1988] Nakajima, N.; Tanizawa, K.; Tanaka, H.; Soda, K. Distribution of glutamate racemase in lactic acid bacteria and further characterization of the enzyme from Pediococcus pentosaceus (1988), Agric. Biol. Chem., 52, 3099-3104.
[Hwang 1999] Hwang, K.Y.; Cho, C.S.; Kim, S.S.; Sung, H.C.; Yu, Y.G.; Cho, Y. Structure and mechanism of glutamate racemase from Aquifex pyrophilus (1999), Nat. Struct. Biol., 6, 422-426.
[May 2007] May, M.; Mehboob, S.; Mulhearn, D.C.; Wang, Z.; Yu, H.; Thatcher, G.R.; Santarsiero, B.D.; Johnson, M.E.; Mesecar, A.D. Structural and functional analysis of two glutamate racemase isozymes from Bacillus anthracis and implications for inhibitor design (2007), J. Mol. Biol., 371, 1219-1237.
[Kim 2007] Kim, K.H.; Bong, Y.J.; Park, J.K.; Shin, K.J.; Hwang, K.Y.; Kim, E.E. Structural basis for glutamate racemase inhibition (2007), J. Mol. Biol., 372, 434-443.
[Lundqvist 2007] Lundqvist, T.; Fisher, S.L.; Kern, G.; Folmer, R.H.; Xue, Y.; Newton, D.T.; Keating, T.A.; Alm, R.A.; de Jonge, B.L. Exploitation of structural and regulatory diversity in glutamate racemases (2007), Nature, 447, 817-822.
[Geng 2008] Geng, B.; Breault, G.; Comita-Prevoir, J.; Petrichko, R.; Eyermann, C.; Lundqvist, T.; Doig, P.; Gorseth, E.; Noonan, B. Exploring 9-benzyl purines as inhibitors of glutamate racemase (MurI) in Gram-positive bacteria (2008), Bioorg. Med. Chem. Lett., 18, 4368-4372.
[Basarab 2008] Basarab, G.S.; Hill, P.J.; Rastagar, A.; Webborn, P.J. Design of Helicobacter pylori glutamate racemase inhibitors as selective antibacterial agents: a novel pro-drug approach to increase exposure (2008), Bioorg. Med. Chem. Lett., 18, 4716-4722.
[Breault 2008] Breault, G.A.; Comita-Prevoir, J.; Eyermann, C.J.; Geng, B.; Petrichko, R.; Doig, P.; Gorseth, E.; Noonan, B. Exploring 8-benzyl pteridine-6,7-diones as inhibitors of glutamate racemase (MurI) in gram-positive bacteria (2008), Bioorg. Med. Chem. Lett., 18, 6100-6103.
[Geng 2009] Geng, B.; Basarab, G.; Comita-Prevoir, J.; Gowravaram, M.; Hill, P.; Kiely, A.; Loch, J.; Macpherson, L.; Morningstar, M.; Mullen, G.; Osimboni, E.; Satz, A.; Eyermann, C.; Lundqvist, T. Potent and selective inhibitors of Helicobacter pylori glutamate racemase (MurI): Pyridodiazepine amines (2009), Bioorg. Med. Chem. Lett., 19, 930-936.
[de Almeida Leone 2008] de Almeida Leone, P.; Carroll, A.R.; Towerzey, L.; King, G.; McArdle, B.M.; Kern, G.; Fisher, S.; Hooper, J.N.; Quinn, R.J. Exiguaquinol: a novel pentacyclic hydroquinone from Neopetrosia exigua that inhibits Helicobacter pylori MurI (2008), Org. Lett., 10, 2585-2588.
[De Jonge 2009] De Jonge, B.; Kutschke, A.; Uria-Nickelsen, M.; Kamp, H.; Mills, S. Pyrazolopyrimidinediones are selective agents for Helicobacter pylori that suppress growth through inhibition of glutamate racemase (MurI) (2009), Antimicrob. Agents Chemother., 53, 3331-3336.
[Spies 2009] Spies, M.; Reese, J.; Dodd, D.; Pankow, K.; Blanke, S.; Baudry, J. Determinants of catalytic power and ligand binding in glutamate racemase (2009), J. Am. Chem. Soc., 131, 5274-5284.
[Whalen 2010] Whalen, K.L.; Pankow, K.L.; Blanke, S.R.; Spies, M.A. Exploiting enzyme plasticity in virtual screening: high efficiency inhibitors of glutamate racemase (2010), ACS Med. Chem. Lett., 1, 9-13.
[Whalen 2011] Whalen, K.L.; Tussey, K.B.; Blanke, S.R.; Spies, M.A. Nature of allosteric inhibition in glutamate racemase: discovery and characterization of a cryptic inhibitory pocket using atomistic MD simulations and pKa calculations (2011), J. Phys. Chem. B, 115, 3416-3424.
[Basarab 2012] Basarab, G.S.; Hill, P.; Eyermann, C.J.; Gowravaram, M.; Kaeck, H.; Osimoni, E. Design of inhibitors of Helicobacter pylori glutamate racemase as selective antibacterial agents: incorporation of imidazoles onto a core pyrazolopyrimidinedione scaffold to improve bioavailabilty (2012), Bioorg. Med. Chem. Lett., 22, 5600-5607.
[Pal 2014] Pal, M.; Bearne, S.L. Inhibition of glutamate racemase by substrate-product analogues (2014), Bioorg. Med. Chem. Lett., 24, 1432-1436.
[Prosser 2016] Prosser, G.A.; Rodenburg, A.; Khoury, H.; de Chiara, C.; Howell, S.; Snijders, A.P.; de Carvalho, L.P. Glutamate racemase is the primary target of beta-chloro-D-alanine in Mycobacterium tuberculosis (2016), Antimicrob. Agents Chemother., 60, 6091-6099 .
[Malapati 2018] Malapati, P.; Krishna, V.S.; Nallangi, R.; Srilakshmi, R.R.; Sriram, D. Identification and development of benzoxazole derivatives as novel bacterial glutamate racemase inhibitors (2018), Eur. J. Med. Chem., 145, 23-34 .
[Israyilova 2016] Israyilova, A.; Buroni, S.; Forneris, F.; Scoffone, V.C.; Shixaliyev, N.Q.; Riccardi, G.; Chiarelli, L.R. Biochemical characterization of glutamate racemase - a new candidate drug target against Burkholderia cenocepacia infections (2016), PLoS ONE, 11, e0167350 .